Indanomycin biosynthetic gene cluster (DoBISCUIT)

Organism: Streptomyces antibioticus; strain NRRL 8167

Genes, in cluster order
- Indano_00010 (FJ545274 190-954, +): putative hydrolase. 5.1 general function
- Indano_00020 (FJ545274 1616-1861, +): hypothetical protein. 5.4 hypothetical protein
  note: Orf2
  PMID 19301315: Analysis of the indanomycin biosynthetic gene cluster from Streptomyces antibioticus NRRL 8167. (Chembiochem. , 2009) Curator's comment: indanomycin biosynthetic gene clusterに関する文献。 orf2(254a.a): hypothetical protein of unknown function orf2自体の機能実験は無し。 indanomycin biosynthesisには関係しないと文中で予想している記載有り。
- Indano_00030 (FJ545274 3240-1951, -): putative penicillin-binding protein. 5.1 general function
  note: Orf3
  PMID 19301315: Analysis of the indanomycin biosynthetic gene cluster from Streptomyces antibioticus NRRL 8167. (Chembiochem. , 2009) Curator's comment: indanomycin biosynthetic gene clusterに関する文献。 orf3(429a.a): putative penicillin-binding protein orf3自体の機能実験は無いが、欠損させてもindanomycinの生産が減少したり消失することは無いとの記載有り。 Related Reference ACC Q9L656 PmId PMID 11094280: Cloning and characterization of the gene encoding penicillin-binding protein A of Streptomyces griseus. (FEMS Microbiol Lett. , 2000) Curator's comment: Blast 21st, id38%, 4e-64 Streptomyces griseus PbpA Streptomyces griseus_pbpAのクローニング、特徴づけ。 pbpA mutantsにおいて、growth, sporulation, or spore sonication resistanceに影響なし。 よってS. griseusの一般条件における生育や胞子形成において、PBPAは必須ではないと示唆される。 Family/Domain FD IPR001460 Curator's comment: [IPR001460] Penicillin-binding protein, transpeptidase (Domain) Function GO:0008658 penicillin binding
- Indano_00040 (FJ545274 3383-4144, +): hypothetical protein. 5.4 hypothetical protein
  note: Orf4
  PMID 19301315: Analysis of the indanomycin biosynthetic gene cluster from Streptomyces antibioticus NRRL 8167. (Chembiochem. , 2009) Curator's comment: indanomycin biosynthetic gene clusterに関する文献。 orf4(253a.a): hypothetical protein of unknown function orf4自体の機能実験は無いが、欠損させてもindanomycinの生産が減少したり消失することは無いとの記載有り。
- idmA (Indano_00050, FJ545274 4402-5160, +): putative type II thioesterase. type II thioesterase; 1.4 Other
  PMID 19301315: Analysis of the indanomycin biosynthetic gene cluster from Streptomyces antibioticus NRRL 8167. (Chembiochem. , 2009) Curator's comment: indanomycin biosynthetic gene clusterに関する文献。 idmA(252a.a): type II thioesterase idmA自体の機能実験は無いが、相同性よりtype II/editing thioesteraseであるとしている。indanomycin biosynthesisにおける役割は不明であるとされている。 Related Reference ACC Q6W5Q5 NITE FR008_00110 PmId PMID 18836004: Selective removal of aberrant extender units by a type II thioesterase for efficient FR-008/candicidin biosynthesis in Streptomyces sp. strain FR-008. (Appl Environ Microbiol. , 2008) Curator's comment: <FscTE, Streptomyces sp. FR-008, BLAST 28; id=57%> fscTE deletion株ではFR-008/candicidin産生が約90%減り、fscTEを相補することによって生産が回復すること、type I thioesteraseを不活化させた場合、FscTEは成熟伸長したpolyketideの放出を代償することができず、FR-008/candicidin産生が消失することが示されている。 また、FscTE と ホモログであるTylOのHydrolytic activitiesは、 propionyl-S-N-acetylcysteamine > methylmalonyl-S-N-acetylcysteamine acetyl-S-N-acetylcysteamine > malonyl-S-N-acetylcysteamine となり、TEIIはacyl carrier proteins(ACP)に結合するnonelongatable residuesを選択的に除去することにより、効果的なpolyketide生合成を維持することと結論付けられている。
- idmB (Indano_00060, FJ545274 5170-6759, +): putative acyl-CoA carboxylase beta subunit. 5.1 general function
  PMID 19301315: Analysis of the indanomycin biosynthetic gene cluster from Streptomyces antibioticus NRRL 8167. (Chembiochem. , 2009) Curator's comment: indanomycin biosynthetic gene clusterに関する文献。 idmB(529a.a): acyl-CoA carboxylase idmB自体の機能実験は無いが、相同性よりacyl-CoA carboxylase beta-subunitであるとしている。また、acyl-CoA carboxylaseは422番目のアミノ酸の側鎖の種類によって、acyl-CoAの基質が決定するとされており、idmBの422番目のアミノ酸がIleであることから、acetyl-, propionyl-, butyryl-CoAに等しいaffinityを示すとされていることより、indanomycin PKSのmethylmalonyl-CoAとethylmalonyl-CoAを供給している可能性を示唆している。 Related Reference ACC O86517 PmId PMID 11526020: Role of an essential acyl coenzyme A carboxylase in the primary and secondary metabolism of Streptomyces coelicolor A3(2). (Appl Environ Microbiol. , 2001) PMID 12048195: Kinetic and structural analysis of a new group of Acyl-CoA carboxylases found in Streptomyces coelicolor A3(2). (J Biol Chem. , 2002) Curator's comment: Blast 3rd, id82%, 0.0 Streptomyces coelicolor_SCO5535 Putative carboxyl transferase AccB --- [PMID:11526020](2001) 論文で示されているAL031124は、AL939124で置換されている。 このfragmentに含まれるcarboxyl transferaseはこのORFのみ。 周りの並びも論文のfigureに一致するので、論文中のAccBがこのentryに相当すると判断した。 propionyl-CoA carboxylase(PCC)のbeta subunit pccBを使って、accBE genesをクローニング。 異種性発現でacyl-CoA carboxylase (ACCase)活性を確認。 --- [PMID:12048195](2002) S.coelicolor由来の2つのacyl-CoA carboxylasesを精製されたcomponentで再構成。 新しいepsilon subunit(PccE, AccE)があると活性がとても良い。 propionyl-CoA carboxylase(PCC) complex: AccA2 + PccB + PccE acetyl-CoA carboxylase(ACC) complex: AccA2 + AccB + AccE 
- idmC (Indano_00070, FJ545274 8444-6894, -): putative drug resistance transporter. 4.3 transport
  PMID 19301315: Analysis of the indanomycin biosynthetic gene cluster from Streptomyces antibioticus NRRL 8167. (Chembiochem. , 2009) Curator's comment: indanomycin biosynthetic gene clusterに関する文献。 idmC(516a.a): indanomycin efflux transporter idmC自体の機能実験は無いが、monensin耐性に関与するefflux pump MonTとの相同性の高さより、IdmCもindanomycinの耐性や排出に関与する機能を持つと予想している。 Related Reference ACC O52557 NITE Rifam_00370 PmId PMID 17351715: RifP; a membrane protein involved in rifamycin export in Amycolatopsis mediterranei. (Biotechnol Lett. , 2007) Curator's comment: <RifP, Amycolatopsis mediterranei, BLAST 43; id=38%> rifamycin exportに関与するRifPに関する文献。 antisense cassetteを使用したrifP 遺伝子の発現停止株では細胞外のrifamycin Bが70%減少すること、RifPに該当する53kDaのタンパク質が膜分画にみられないこと等が示されている。
- idmD (Indano_00080, FJ545274 9033-8437, -): hypothetical protein. 5.4 hypothetical protein
  PMID 19301315: Analysis of the indanomycin biosynthetic gene cluster from Streptomyces antibioticus NRRL 8167. (Chembiochem. , 2009) Curator's comment: indanomycin biosynthetic gene clusterに関する文献。 idmD(198a.a): MarR regulatory protein idmD自体の機能実験は無いが、相同性よりMarR transcriptional regulatorであると予測している。
- idmE (Indano_00090, FJ545274 10840-9131, -): putative 3-hydroxyacyl-CoA dehydrogenase putative beta-keto-reductase. ethylmalonyl-CoA; 2.1 modification addition of extender units; EC 1.1.1.35
  PMID 19301315: Analysis of the indanomycin biosynthetic gene cluster from Streptomyces antibioticus NRRL 8167. (Chembiochem. , 2009) Curator's comment: indanomycin biosynthetic gene clusterに関する文献。 idmE(569a.a): 3-hydroxybutyryl-CoA dehydrogenase idmE自体の機能実験は無いが、相同性より3-hydroxyacyl-CoA dehydrogenaseや3-hydroxybutyryl-CoA dehydrogenaseであると予想している。 Related Reference ACC P52041 PmId PMID 8655474: Cloning, sequencing, and expression of clustered genes encoding beta-hydroxybutyryl-coenzyme A (CoA) dehydrogenase, crotonase, and butyryl-CoA dehydrogenase from Clostridium acetobutylicum ATCC 824. (J Bacteriol. , 1996) Curator's comment: <3-hydroxybutyryl-CoA dehydrogenase, Clostridium acetobutylicum, BLAST 51; id=42%> beta-hydroxybutyryl-coenzyme A (CoA) dehydrogenase (BHBD)の遺伝子のクローニングを行い、E. coliで過剰発現させたところBHBDの細胞外への分泌を確認。 また、C. acetobutylicumで発現させ、BHBD activityの上昇を確認している。
- idmF (Indano_00100, FJ545274 12213-10837, -): putative crotonyl-CoA reductase. ethylmalonyl-CoA; 2.1 modification addition of extender units; EC 1.3.1.-
  PMID 19301315: Analysis of the indanomycin biosynthetic gene cluster from Streptomyces antibioticus NRRL 8167. (Chembiochem. , 2009) Curator's comment: indanomycin biosynthetic gene clusterに関する文献。 idmF(458a.a): crotonyl-CoA reductase idmF自体の機能実験は無いが、相同性よりcrotonyl-CoA reductase/carboxylaseであるとしている。 Related Reference ACC Q9RNU6 PmId PMID 10542184: Role of crotonyl coenzyme A reductase in determining the ratio of polyketides monensin A and monensin B produced by Streptomyces cinnamonensis. (J Bacteriol. , 1999) Curator's comment: Blast 12th, id86%, 0.0 Streptomyces cinnamonensis_ccr Crotonyl-CoA reductase S. cinnamonensis_ccr、そのS. cinnamonensisで異種性発現させたS. collinus_ccr、ccr-disrupted mutantなどでCCR activity測定あり。 monensin A/monensin Bの比率は、CCR活性のレベルと、CCRの基質であるcrotonyl-CoAの両方に依存する。 ACC Q53865 PmId PMID 8521864: Purification of crotonyl-CoA reductase from Streptomyces collinus and cloning, sequencing and expression of the corresponding gene in Escherichia coli. (Eur J Biochem. , 1995) Curator's comment: Blast 13th, id86%, 0.0 Streptomyces collinus_ccr Crotonyl CoA reductase Streptomyces collinusよりcrotonyl-CoA reductaseを精製し、諸性質を調べている。(ホモダイマーであること、crotonyl-CoA, short-chain-length (C4), enoyl-CoA compoundに対して高い基質特異性を示す一方で、shorter-chain-length (C3), enoyl-CoA thioester, acryloyl-CoAに対しては活性を示さない。) また、crotonyl-CoA reductase遺伝子をクローニングしてE. coliで発現させて精製し、活性を確認している。 ACC B8XVS5 PmId PMID 17548827: Synthesis of C5-dicarboxylic acids from C2-units involving crotonyl-CoA carboxylase/reductase: the et
- idmG (Indano_00110, FJ545274 13164-15890, +): putative LuxR family transcriptional regulator. 4.1 transcriptional regulator
  PMID 19301315: Analysis of the indanomycin biosynthetic gene cluster from Streptomyces antibioticus NRRL 8167. (Chembiochem. , 2009) Curator's comment: indanomycin biosynthetic gene clusterに関する文献。 idmG(908a.a): LuxR-family transcriptional regulator idmG自体の機能実験は無いが、相同性よりLuxR-family transcriptional regulatorであるとしている。 Related Reference ACC Q9S0N8 NITE Aver_00010 PmId PMID 10449723: Organization of the biosynthetic gene cluster for the polyketide anthelmintic macrolide avermectin in Streptomyces avermitilis. (Proc Natl Acad Sci U S A. , 1999) PMID 19148632: Characterization of a regulatory gene, aveR, for the biosynthesis of avermectin in Streptomyces avermitilis. (Appl Microbiol Biotechnol. , 2009) PMID 20012992: The pathway-specific regulator AveR from Streptomyces avermitilis positively regulates avermectin production while it negatively affects oligomycin biosynthesis. (Mol Genet Genomics. , 2010) Curator's comment: <AveR protein, Streptomyces avermitilis, BLAST 7; id=39%> [Aver_00010]LuxR family transcriptional regulator avermectinにはpositiveに、oligomycinにはnegativeに作用するregulator. --- [PMID:10449723](1999) avermectin生合成gene clusterの報告。 AveR: positive regulator aveR mutantsの表現型、DNA segmentsを導入することによるその相補特性、helix-turn-helix motifを持つタンパクへの配列類似から、AveRがpotential regulatory functionを持つことが示される。 --- [PMID: 19148632](2009)abstract aveR 不活化mutantは、avermectin中間体をいかなるavermectin派生体にも変換できない。よってAveRは、avermectinの生合成遺伝子と修飾遺伝子の両方の発現を調節するpositive regulatorであることが示唆された。 また、多量のaveRはavermectinの完全な損失を
- idmH (Indano_00120, FJ545274 16454-16017, -): putative hydroxylase. 5.1 general function
  PMID 19301315: Analysis of the indanomycin biosynthetic gene cluster from Streptomyces antibioticus NRRL 8167. (Chembiochem. , 2009) PMID 21491871: Identification of a tetraene-containing product of the indanomycin biosynthetic pathway. (Org Lett. , 2011) Curator's comment: [PMID: 19301315](2009) indanomycin biosynthetic gene clusterに関する文献。 idmH(145a.a): cyclase idmH自体の機能実験は無いが、SnoaL-like polyketide cyclaseと相同性を示すことから、cyclaseであるとしている。 --- [PMID: 21491871](2011) 同じ著者らの続報。 idmHの不活化株で、linear tetraeneを所有しC-19がdehydration, enoylreductionされている新規産物を検出。この産物はIdmHで変換されず、idmJ不活化株でindanomycin生合成を回復しないことから、indanomycinの論理的中間体ではなく、代替産物だと考えられる。 この産物は、module skippingとmodule 3にあるdomainの反復使用の組み合わせにより形成されると提唱されている。同じ過程がindane ring形成に関与するとされるDiels-Alder cyclizationの適切なdienophileであろうpyrrolylenone中間体を産生すると述べている。 IdmHの機能は謎のまま。 Related Reference ACC Q1XDX7 PmId PMID 16650858: Crystal structures of SnoaL2 and AclR: two putative hydroxylases in the biosynthesis of aromatic polyketide antibiotics. (J Mol Biol. , 2006) Curator's comment: Blast 85th, id39%, 1e-07 Streptomyces galilaeus_aclR AclR protein SnoaL2と同様に、AclRもvivoで1-hydroxylated anthracyclinesの産生に関連する。 SnoaL2とAclRの3次元構造測定。 ACC Q9RN64 NITE Nogl_00150 PmId PMID 16650858: Crystal structures of SnoaL2 and AclR: two putative hydroxylases in the biosynthesis of aromatic polyketide antibiotics. (J Mol Biol. , 2006) PMID 11683270: The entire nogalamycin biosynthetic gene cluster of Streptomyces nogalater: characterization of a 20-kb DNA region and gener
- idmI (Indano_00130, FJ545274 16756-17889, +): putative L-prolyl-PCP dehydrogenase. pyrrole ring moiety; 2.2 modification addition of starter unit
  PMID 19301315: Analysis of the indanomycin biosynthetic gene cluster from Streptomyces antibioticus NRRL 8167. (Chembiochem. , 2009) Curator's comment: indanomycin biosynthetic gene clusterに関する文献。 idmI(377a.a): prolyl-S-dehydrogenase idmI自体の機能実験は無いが、相同性よりdehydrogenaseであるとしている。 Related Reference ACC Q9X3R3 NITE Pyolu_00080 PmId PMID 11880032: Conversion of L-proline to pyrrolyl-2-carboxyl-S-PCP during undecylprodigiosin and pyoluteorin biosynthesis. (Chem Biol. , 2002) Curator's comment: <Putative acyl-CoA dehydrogenase(pltE), Pseudomonas fluorescens, BLAST 14, id=53%> pyrrole biosynthesisについて新規のメカニズムを提言した文献。 RedWとPltEは共にL-prolyl-S-PCP Dehydrogenasesとして機能することが示されている。 pltEをE.coliで過剰発現したPltEの精製はうまくいかなかった。そこでPltEの反応産物を加水分解処理してPCPから外し、HPLCで分離したところ、標準的なpyrrolyl-2-carboxylateに一致するピークを検出。1H-NMRでもこれが標準的なpyrrolyl-2-carboxylateに一致することを確認。HPLCで見られるもうひとつのピークは、加水分解処理による副産物と思われる。 同時に検討されているRedWは精製が可能であり、 ・反応にL-proline、ORF11(PltFに相当)、holo-ORF9(PltLに相当)、ATPが必要なこと、 ・PltEと同じ産物を得ること が確かめられている。
- idmJ (Indano_00140, FJ545274 17886-19376, +): putative L-proline--PCP ligase putative L-prolyl-PCP synthetase. pyrrole ring moiety; 1.4 Other
  modules and substrates: 0
  domain order (lower case is inactive): A
  PMID 19301315: Analysis of the indanomycin biosynthetic gene cluster from Streptomyces antibioticus NRRL 8167. (Chembiochem. , 2009) Curator's comment: indanomycin biosynthetic gene clusterに関する文献。 idmJ(496a.a): proline adenyltransferase idmJの欠損株を作成し、indanomycin生産が消失していること、及びidmJを欠損株に相補することによって、indanomycin生産能が回復することを確認している。idmJ自体の機能実験は行っていないが、相同性よりproline adenyltransferaseと予想している模様。 Related Reference ACC Q9X3R4 NITE Pyolu_00090 PmId PMID 11880032: Conversion of L-proline to pyrrolyl-2-carboxyl-S-PCP during undecylprodigiosin and pyoluteorin biosynthesis. (Chem Biol. , 2002) Curator's comment: <Putative acyl-CoA synthetase(pltF), Pseudomonas fluorescens, BLAST 15, id=49%> pyrrole biosynthesisについて新規のメカニズムを提言した文献。 pltF遺伝子をE. coliで発現させて精製し、ATP-[32P]PPi exchange活性測定を行い、基質としてL-proline特異的であることを確認している。また、holo-PCP(PltL)がPltFによってaminoacylateされることも確認している。
- idmK (Indano_00150, FJ545274 19428-19703, +): putative peptidyl carrier protein. pyrrole ring moiety; 1.4 Other
  modules and substrates: 0
  domain order (lower case is inactive): PCP
  PMID 19301315: Analysis of the indanomycin biosynthetic gene cluster from Streptomyces antibioticus NRRL 8167. (Chembiochem. , 2009) Curator's comment: indanomycin biosynthetic gene clusterに関する文献。 idmK(91a.a): proline carrier protein idmK自体の機能実験は行っていないが、相同性よりproline carrier proteinと予想している模様。 Related Reference ACC Q9X3R0 NITE Pyolu_00030 PmId PMID 11880032: Conversion of L-proline to pyrrolyl-2-carboxyl-S-PCP during undecylprodigiosin and pyoluteorin biosynthesis. (Chem Biol. , 2002) Curator's comment: <pltL, Pseudomonas fluorescens, BLAST 13, id=32%> pyrrole biosynthesisについて新規のメカニズムを提言した文献。 pltL遺伝子をE. coliで発現させて精製し、非特異的なB. subtilisのPPTaseであるSfpと共に発現するとholo-PCPが得られること、 holo-PCP(PltL)がPltFによってaminoacylateされることが確認されている。
- idmL (Indano_00160, FJ545274 19774-34113, +): polyketide synthase. 1.1 PKS
  modules and substrates: 1 malonyl-CoA; not conserved HAFHS; 2 malonyl-CoA; 3 ethylmalonyl-CoA
  domain order (lower case is inactive): KS - AT - ACP - KS - AT - KR - ACP - KS - AT - DH - ER - KR - ACP
  PMID 19301315: Analysis of the indanomycin biosynthetic gene cluster from Streptomyces antibioticus NRRL 8167. (Chembiochem. , 2009) Curator's comment: indanomycin biosynthetic gene clusterに関する文献。 idmL(4,779a.a): PKS modules 1-3 indanomycinを合成するPKSをコードする。
- idmM (Indano_00170, FJ545274 34110-44900, +): polyketide synthase. 1.1 PKS
  modules and substrates: 4 malonyl-CoA; 5 malonyl-CoA
  domain order (lower case is inactive): KS - AT - DH - KR - ACP - KS - AT - DH - KR - ACP
  PMID 19301315: Analysis of the indanomycin biosynthetic gene cluster from Streptomyces antibioticus NRRL 8167. (Chembiochem. , 2009) Curator's comment: indanomycin biosynthetic gene clusterに関する文献。 idmM(3,596a.a): PKS modules 4-5 indanomycinを合成するPKSをコードする。
- idmN (Indano_00180, FJ545274 44903-60547, +): polyketide synthase. 1.1 PKS
  modules and substrates: 6 malonyl-CoA; 7 ethylmalonyl-CoA; 8 methylmalonyl-CoA
  domain order (lower case is inactive): KS - AT - DH - KR - ACP - KS - AT - DH - KR - ACP - KS - AT - KR - ACP
  PMID 19301315: Analysis of the indanomycin biosynthetic gene cluster from Streptomyces antibioticus NRRL 8167. (Chembiochem. , 2009) Curator's comment: indanomycin biosynthetic gene clusterに関する文献。 idmN(5,214a.a): PKS modules 6-8 indanomycinを合成するPKSをコードする。
- idmO (Indano_00190, FJ545274 60601-67128, +): polyketide synthase. 1.1 PKS
  modules and substrates: 9 malonyl-CoA
  domain order (lower case is inactive): KS - AT - DH - ER - KR - ACP
  PMID 19301315: Analysis of the indanomycin biosynthetic gene cluster from Streptomyces antibioticus NRRL 8167. (Chembiochem. , 2009) Curator's comment: indanomycin biosynthetic gene clusterに関する文献。 idmO(2,175a.a): PKS module 9 indanomycinを合成するPKSをコードする。
- idmP (Indano_00200, FJ545274 67125-74768, +): polyketide synthase. 1.1 PKS
  modules and substrates: 10 methylmalonyl-CoA; 11
  domain order (lower case is inactive): KS - AT - KR - ACP - KS - at - Cyc
  PMID 19301315: Analysis of the indanomycin biosynthetic gene cluster from Streptomyces antibioticus NRRL 8167. (Chembiochem. , 2009) Curator's comment: indanomycin biosynthetic gene clusterに関する文献。 idmP(2,547a.a): PKS modules 10-11 indanomycinを合成するPKSをコードする。 module 11のAT domainは途中でtruncateしておりinactiveである。 また、通常PKS modulesの一番最後に存在するthioesterase (TE) domainがmodule 11には存在しない。 代わりに、Δ5-3-ketosteroid isomerase structural familyに似ている配列Cyc domain (cyclase domain)が存在するとしている(→InterProではモチーフ無し)。このCyc domainは、polyether ionophore生合成のring-opening epoxide cyclasesに似ているとしている。 module 11 については、 polyketideをPKSにまだ繋ぎとめている間にtetrahydropyran部分の取り付けを行うのではないか、と示唆されている。 Related Reference ACC B6ZK72 NITE Lasal_00210 PmId PMID 18710235: Epoxide hydrolase Lsd19 for polyether formation in the biosynthesis of lasalocid A: direct experimental evidence on polyene-polyepoxide hypothesis in polyether biosynthesis. (J Am Chem Soc. , 2008) PMID 21375229: Enzymatic epoxide-opening cascades catalyzed by a pair of epoxide hydrolases in the ionophore polyether biosynthesis. (Org Lett. , 2011) PMID 22388816: Enzymatic catalysis of anti-Baldwin ring closure in polyether biosynthesis. (Nature. , 2012) Curator's comment: Cyc domain登録した配列部分をBLASTにかけると id40%(position 4-125), id35%(position 135-236) Streptomyces lasaliensis_lsd19 Epoxide hydrolase --- [PMID:18710235](2008) Lsd19をE.coliにて発現、クローニング、精製し活性を見ている。 incubationによりsingle deastereomerである6-endo-tet cyclization productを産生。trichloroacetic acidでbisepoxideを処理すると5-exo-tet cy
- Indano_00210 (FJ545274 75583-77058, +): hypothetical protein. 5.4 hypothetical protein
  note: Orf21
  PMID 19301315: Analysis of the indanomycin biosynthetic gene cluster from Streptomyces antibioticus NRRL 8167. (Chembiochem. , 2009) Curator's comment: indanomycin biosynthetic gene clusterに関する文献。 orf21(491a.a): hypothetical protein of unknown function orf21自体の機能実験は無いが、欠損させてもindanomycinの生産が減少したり消失することは無いとの記載有り。
- Indano_00220 (FJ545274 77524-77084, -): hypothetical protein. 5.4 hypothetical protein
  note: Orf22
  PMID 19301315: Analysis of the indanomycin biosynthetic gene cluster from Streptomyces antibioticus NRRL 8167. (Chembiochem. , 2009) Curator's comment: indanomycin biosynthetic gene clusterに関する文献。 orf22(146a.a): hypothetical protein of unknown function orf22自体の機能実験は無し。 indanomycin biosynthesisには関係しないと文中で予想している記載有り。
- Indano_00230 (FJ545274 79100-79501, +): hypothetical protein. 5.4 hypothetical protein

PKS Type: PKS-NRPS hybrid
Starter Unit: L-proline
Chain Length: 10
Sugar Unit: none
Classification: other
Activity: Antibacterial, Antiprotozoal, Insecticidal, Ionophore
Composition: C31H43NO4, Indanomycin

References
Biosynthetic origins of the ionophore antibiotic indanomycin. Roege KE, Kelly WL. Org Lett. 11 (2009) 297-300, PMID 19072095
Analysis of the indanomycin biosynthetic gene cluster from Streptomyces antibioticus NRRL 8167. Li C, Roege KE, Kelly WL. Chembiochem. 10 (2009) 1064-72, PMID 19301315
Identification of a tetraene-containing product of the indanomycin biosynthetic pathway. Rommel KR, Li C, Kelly WL. Org Lett. 13 (2011) 2536-9, PMID 21491871